geraniol and nerol degradation (MetaCyc pathway; reactions matched in BKMS-react)

- alcohol dehydrogenase (EC 1.1.1.1) [Homo sapiens ADH1A, ADH1B, ADH1C, ADH6, ADH7, ADH5; Mus musculus Adh1, Adh7, Adh5; Saccharomyces cerevisiae S288C ADH1, ADH2, ADH3, ADH4, ADH5, SFA1; Escherichia coli K-12 yiaY, adhE, adhP, eutG, frmA; Arabidopsis thaliana ADH1, At1g22430, At1g22440, At1g32780, At1g64710, At4g22110, At5g24760, At5g42250, ADH2]; geraniol dehydrogenase (NAD+) (EC 1.1.1.347); aryl-alcohol dehydrogenase (EC 1.1.1.90) [Homo sapiens ADH1B, ADH1C]: geraniol + NAD+ = geranial + NADH + H+
   note: natural substrates
   ids: MetaCyc RXN-11968; SABIO-RK 13273; BRENDA BR50498
- no enzyme assigned; (+)-borneol dehydrogenase (EC 1.1.1.198); 3alpha(17beta)-hydroxysteroid dehydrogenase (NAD+) (EC 1.1.1.239) [Homo sapiens AKR1C3, HSD17B2, HSD17B8, HSD17B6, HSD17B10; Mus musculus Hsd17b2, Hsd17b8, Hsd17b6, Hsd17b10]; geraniol dehydrogenase (NAD+) (EC 1.1.1.347); 3(or 17)beta-hydroxysteroid dehydrogenase (EC 1.1.1.51) [Homo sapiens AKR1C1, AKR1C2, AKR1C4, HSD17B1; Mus musculus Hsd17b1]; aryl-alcohol dehydrogenase (EC 1.1.1.90) [Homo sapiens ADH1B, ADH1C]: nerol + NAD+ = neryl aldehyde + NADH
   note: natural substrates
   ids: MetaCyc RXN-11969; SABIO-RK 14733; BRENDA BS187484
- no enzyme assigned: cis-Citral <=> Geranial
   note: natural substrates
   ids: KEGG R08099; MetaCyc RXN-9193
- no enzyme assigned: neral + H2O = sulcatone + acetaldehyde
   note: natural substrates
   ids: MetaCyc RXN-11972
- aldehyde dehydrogenase (NAD+) (EC 1.2.1.3) [Homo sapiens ALDH1A1, ALDH1B1, ALDH3A2, ALDH3B2, ALDH7A1, ALDH9A1, ALDH2; Mus musculus Aldh1a1, Aldh1a7, Aldh1b1, Aldh3a2, Aldh3b2, Aldh3b3, Aldh7a1, Aldh9a1, Aldh2; Saccharomyces cerevisiae S288C ALD2, ALD3, HFD1; Arabidopsis thaliana ALDH22A1, ALDH2B4, ALDH2B7, ALDH2C4, ALDH3F1, ALDH3H1, ALDH3I1, ALDH7B4; Bacillus subtilis subsp. subtilis str. 168 ywdH, aldX, dhaS, aldY]; retinal dehydrogenase (EC 1.2.1.36) [Homo sapiens ALDH1A1, ALDH1A2, ALDH1A3, ALDH1B1, ALDH2; Mus musculus Aldh1a1, Aldh1a2, Aldh1a3, Aldh1b1, Aldh2]; geranial dehydrogenase (EC 1.2.1.86); farnesal dehydrogenase (EC 1.2.1.94) [Homo sapiens ALDH3A2; Mus musculus Aldh3a2]: geranial + H2O + NAD+ = geranate + NADH + H+
   note: natural substrates
   ids: KEGG R08086; MetaCyc RXN-11970; SABIO-RK 9881,9889; BRENDA BR50237
- no enzyme assigned: geranial + H2O = sulcatone + acetaldehyde
   note: natural substrates
   ids: MetaCyc RXN-11971
Gene names in square brackets are Swiss-Prot proteins with that EC number.